Regulon: LexA regulon
Species: Leifsonia xyli subsp. xyli str. CTCB07
Database: RegPrecise 3
Biological process: SOS response
Effector: DNA damage
Regulator family: LexA
Regulator locus tag: Lxx15880
Regulog: LexA - Micrococcineae
Regulator type: Transcription factor
Regulation mode: repressor
Size: 5 genes in 4 operons
Method: comparative genomics reconstruction; positions are relative to the first gene's start codon

Regulated operons:
- lexA. Sites: CCGAATTTATCTTCGA at -198 (score 4.7); TCGAACACATGTTTGT at -123 (score 5). Genes: lexA (Lxx15880): SOS-response repressor and protease LexA (EC 3.4.21.88).
- uvrA-uvrC. Site: TCGAACAAAACTTCGA at -21 (score 5). Genes: uvrA (Lxx11470): Excinuclease ABC, subunit A; uvrC (Lxx11480): Excinuclease ABC, subunit C.
- recA. Site: TCGAAGATATGTTCGG at -93 (score 5.5). Genes: recA (Lxx16030): Recombinase A.
- splB. Site: TAGAACATATGTTCGA at -24 (score 5.8). Genes: splB (Lxx03480): DNA repair photolyase.
